DDHD2: pathway-derived functional interactions
Reactome functional interaction network. Organism: Homo sapiens.

DDHD2 is functionally linked, without direction, to [same complex] DDHD1.